Enzyme class EC 3.1.22.-: Hydrolases > Acting on ester bonds > Endodeoxyribonucleases producing other than 5'-phosphomonoesters

Members:

- EC 3.1.22.1: deoxyribonuclease II. Endonucleolytic cleavage to nucleoside 3'-phosphates and 3'-phosphooligonucleotide end-products
- EC 3.1.22.2: Aspergillus deoxyribonuclease K1. Endonucleolytic cleavage to nucleoside 3'-phosphates and 3'-phosphooligonucleotide end-products
- EC 3.1.22.3: Transferred entry: 3.1.21.7 (deoxyribonuclease V)
- EC 3.1.22.4: Transferred entry: 3.1.21.10 (crossover junction endodeoxyribonuclease)
- EC 3.1.22.5: deoxyribonuclease X. Endonucleolytic cleavage of supercoiled plasma DNA to linear DNA duplexes
